MOXD1
Organism: Homo sapiens
Identifier: Q6UVY6
Protein name: DBH-like monooxygenase protein 1

Regulation collected from pathway and interaction resources:
AR (Androgen receptor) regulates transcription of MOXD1 [HTRIdb; PMID 20610535]
FOXP3 (Forkhead box protein P3) regulates transcription of MOXD1 [HTRIdb; PMID 20554955]
Binding partners, no direction known: GLRX3 [HuRI, IntAct; PMID 25416956, 29892012, 32296183]

Intercellular roles and location: ecm, intracellular, plasma membrane transmembrane, transmembrane, transmembrane predicted